Mir741 (MGI:MGI:3709839)
GO-CAM causal activity model. Organism: Mus musculus.

Annotated activities:
- Mir741 acts causally upstream of or within cellular response to leukemia inhibitory factor [expression pattern: PMID 20439489]
- Mir741 acts causally upstream of or within female sex differentiation [expression pattern: PMID 23946534]